Equation: a 3-acylpyruvate + H2O = a carboxylate + pyruvate + H(+)
Left side:
- a 3-acylpyruvate [3-acylpyruvate]: CHEBI:57278; formula C4H2O4R, charge -1; SMILES [1*]C(=O)CC(=O)C(=O)[O-]
- H2O [water]: CHEBI:15377; formula H2O, charge 0; SMILES O
Right side:
- a carboxylate [carboxylic acid anion]: CHEBI:29067; formula CO2R, charge -1; SMILES [1*]C(=O)[O-]
- pyruvate: CHEBI:15361; formula C3H3O3, charge -1; SMILES CC(=O)C(=O)[O-]
- H(+) [hydron]: CHEBI:15378; formula H, charge 1; SMILES [H+]
Reaction SMILES (left to right): [1*]C(=O)CC(=O)C(=O)[O-].[H]O[H]>>[1*]C(=O)[O-].CC(=O)C(=O)[O-].[H+]
Status: approved, chemically balanced.
General form of 3 reaction(s):
- acetylpyruvate + H2O = acetate + pyruvate + H(+) (RHEA:16097)
- 3-fumarylpyruvate + H2O = fumarate + pyruvate + H(+) (RHEA:26168)
- 3-maleylpyruvate + H2O = maleate + pyruvate + H(+) (RHEA:47956)

Enzymes curated in Swiss-Prot (6 proteins, 6 organisms):
- Homo sapiens (Human): FAHD1 (Q6P587; experimental; PMID:21878618, PMID:30348641)
- Mus musculus (Mouse): Fahd1 (Q8R0F8; experimental; PMID:32068790)
- Bos taurus (Bovine): FAHD1 (Q2HJ98; by similarity)
- Dictyostelium discoideum (Social amoeba): fahd1 (Q86I22; by similarity)
- Pongo abelii (Sumatran orangutan) (Pongo pygmaeus abelii): FAHD1 (Q5RDW0; by similarity)
- Rattus norvegicus (Rat): Fahd1 (Q6AYQ8; by similarity)

Literature: PMID:21878618

Enzyme classification: EC 3.7.1.5, acylpyruvate hydrolase
Gene Ontology function: GO:0047621 acylpyruvate hydrolase activity
Cross-references: MetaCyc ACYLPYRUVATE-HYDROLASE-RXN; KEGG R00543
Rhea entry RHEA:19009.
